# MBL fold containing DNA/RNA interacting subfamily
Organism: Homo sapiens
Source: HGNC, mainclass

Members (6):
1. CPSF2, CPSF3, ELAC1, ELAC2, INTS11, INTS9